Glycogen biosynthesis in Chlamydia trachomatis serovar L2b (strain UCH-1/proctitis)

Class: Glycan biosynthesis

Member: Glycogen synthase, gene glgA (CTLon_0168), UniProt B0BAQ4, EC 2.4.1.21
  [(1->4)-alpha-D-glucosyl](n) + ADP-alpha-D-glucose = [(1->4)-alpha-D-glucosyl](n+1) + ADP + H(+) [RHEA:18189]
  Evidence for the pathway: by sequence model
Member: 1,4-alpha-glucan branching enzyme GlgB, gene glgB (CTLon_0241), UniProt B0BAX7, EC 2.4.1.18
  Transfers a segment of a (1->4)-alpha-D-glucan chain to a primary hydroxy group in a similar glucan chain.
  Evidence for the pathway: by sequence model
